Candidate Homo sapiens genes, from OCR of the figure and alias matching: MYC, ARAF, MAP2K1, MAPK3, KRAS, RAF1, MAPK1, BRAF, MAP2K2

Caption: Oncogenic Kras (KRAS*) can create metabolic alterations in pancreatic tumor cells. (A). Activation of the of the RAF/MEK/ERK cascade leads to increased MYC levels which promotes increased expression of various enzymes involved in glucose metabolism (representative enzymes that are increased are indicated). This promotes increased glycolysis as well as increased flux of glucose derived carbon through anabolic pathways such as the non-oxidative arm of the pentose phosphate pathway (PPP) to produce ribose for DNA/RNA biosynthesis and the hexosamine biosynthesis pathway (HBP) to produce glycosylation precursors. Kras regulated pathways are depicted in red and representative enzymes upregulated by oncogenic Kras are indicated for each pathway. The oxidative PPP (in purple) which can produce NADPH is not regulated by Kras. OAA (oxaloacetate); Asp (aspartate) (B). Kras causes a shift in glutamine metabolism in pancreatic cancers, through an unknown downstream program, repressing GLUD1 and increasing GOT1 expression. This pathway is a major source of cytosolic NADPH in Kras mutant pancreatic cancer cells and is critical for redox balance. Both mitochondrial (the structure depicted is a mitochondria) and cytosolic enzymes are involved in this pathway.
Paper: Metabolic Dependencies in RAS-Driven Cancers. Alec C. Kimmelman. Clin Cancer Res. ;21(8):1828-1834. PMC4400826
Pathway figure: Metabolic Dependencies in RAS-Driven Cancers
